Heme O biosynthesis in Listeria welshimeri serovar 6b (strain ATCC 35897 / DSM 20650 / CCUG 15529 / CIP 8149 / NCTC 11857 / SLCC 5334 / V8)

Class: Porphyrin-containing compound metabolism

Sub-pathway: heme O from protoheme
Step 1 of 1: Protoheme IX farnesyltransferase, gene ctaB (lwe2077), UniProt A0AKG3, EC 2.5.1.141
  heme b + (2E,6E)-farnesyl diphosphate + H2O = Fe(II)-heme o + diphosphate [RHEA:28070]
  Location: Cell membrane; Multi-pass membrane protein
  Evidence for the pathway: by sequence model
